Zearalenone (part 1 of 2)
Mus musculus, Comparative Toxicogenomics Database, MeSH D015025

Zearalenone results in decreased expression of protein:
- Abracl, Aco1, Akr1b1, Akr1c14, Akr1cl, Anp32a, Anp32b, Anp32e, Aprt, As3mt, Atic, Bola2, Carhsp1, Casp3, Cbr1, Cct2, Cct5, Cfap99, Chordc1, Ckb, Cnn3, Cops8, Crabp2, Cse1l, Dohh, Dstn, Dync1li2, Ece2, Eef1b2, Efl1, Eif1ax, Fn3krp, Gapdh, Gars1, Gspt1, Gstm2, Gstp1, Hsp90ab1, Hspa1a, Hspb8, Hsph1, Isyna1, Map2k1, Map2k4, Mat2b, Naa10, Nars1, Nmral1, Nt5c, Nubp2, Nudcd2, Nudt5, Oxsr1, Pafah1b2, Pafah1b3, Pak2, Pbdc1, Pdxdc1, Pfkl, Pgpep1, Phgdh, Pmm2, Ppa1, Prps1l3, Prps2, Prune1, Psmc1, Psmc2, Psmc3, Psmc4, Psmd13, Psmd2, Psmg2, Ptges3, Ptgr2, Ranbp1, Rel, Rfk, Rpa3, Rps23, Rps6, S100a6, Sae1, Sar1a, Sec31a, Ssu72, Strap, Syncrip, Tbcel, Tpi1, Tpmt, Tpt1, Tuba1a, Tubb4b, Tubb5, Txn1, Uba1, Uba5, Uchl1, Usp5 (PMID 36252740)
- Aars1, Acat2, Adh7, Akr1b8, Aldoc, Anxa3, Anxa7, Dars1, Dpysl2, Fkbp4, Gpt, Hspa4, Krt10, Paics, Pgd, Pgk1, Prep, Rars1, Rnh1, Serbp1, Taldo1, Tkt (PMID 25058043)
- Akt1, Cyp11a1, Dazl, Esr1, Gdnf, Hsd17b1, Hsd17b4, Piwil1, Stk31, Sycp3 (PMID 31419471)
- Ccnb1, Cdc25c, Chek2, H2ax, Rps3 (PMID 35504548)
- Gja1, Gjb1, Pten, Trp53 (PMID 27473017)
- Aldoa, Cat, Sod1 (PMID 38159578)
- Atm, Cyp19a1, Fdx1 (PMID 29758222)
- Ctnnb1, Ptk2, Vcl (PMID 36288102)
- Ddx4, Lhx8, Parp1 (PMID 28089945)
- Alb (PMID 34537261)
- Bcl2 (PMID 21767629)
- Cdk1 (PMID 34716709)
- Nr4a1 (PMID 24512812)
- Sirt1 (PMID 36161741)
- Sqstm1 (PMID 31982503)

Zearalenone results in increased expression of protein:
- Acsf2, Aifm1, Atp5pb, Cct5, Chchd3, Cpt2, Cycs, Cyp51, Dld, Etfb, Etfdh, Got2, Idh3a, Immt, Mdh2, Mtarc2, Mthfd1l, Pck2, Pcx, Pdha1, Phb1, Phb2, Plin1, Samm50, Stoml2, Tomm40, Tomm70a, Trap1, Uqcrc2, Vat1 (PMID 25058043)
- Agfg2, Bfar, Bud31, C1galt1c1, Coa5, Ephb4, Glg1, Lmna, Lmnb1, Map2k4, Nucb2, Plch1, Ripk1, Slc37a2, Timm17a (PMID 36252740)
- Ccnd1, Cdk4, Fos, Jun, Myc (PMID 27473017)
- Hmox1, Il1b, Nfe2l2, Tnf (PMID 36161741)
- Casp1, Nlrp3, Pycard (PMID 30270565)
- Ddit3, Herpud1, Hspa5 (PMID 30394307)
- Atg5, Map1lc3b (PMID 34537261)
- Chek1, Wee1 (PMID 35504548)
- Lpin1, Pnpla2 (PMID 38159578)
- Mlh1, Rad51 (PMID 28552778)
- Bax (PMID 21767629)
- Becn1 (PMID 31982503)
- Braf (PMID 29758222)
- Gpt (PMID 17385802)
- Il6 (PMID 39053873)
- Trp53 (PMID 26231423)
- Vdac1 (PMID 34716709)
- Wwtr1 (PMID 30138655)

Zearalenone results in decreased expression of mRNA:
- Akt3, Foxo1, Foxo3, Hras, Kras, Mir146b, Mir185, Mir210, Mir301, Mir3098, Mir326, Mir410, Mir411, Mir467e, Mir615, Rap1a, Rap1b (PMID 30717214)
- Ar, Bcl2, Ccna1, Ccnd1, Cdkn1a, Ddx25, Fkbp5, Kdm4a, Sox9, Spata2, Sycp3, Trp53, Vegfa, Wt1 (PMID 24412631)
- Ccnb1, Cdc6, Dkk2, Esr1, Hoxa10, Rad51, Tgfb2 (PMID 27862621)
- Inhba, Rpl14, Rpl23a, Rps5, Rps8, Stat5a, Tst (PMID 30138655)
- Cat, Nmnat1, Nmnat2, Slc12a8, Sod2 (PMID 38159578)
- Cyp11a1, Cyp17a1, Hsd17b3, Hsd3b1 (PMID 24512812)
- Figla, Lhx8, Nobox, Sohlh2 (PMID 28089945)
- Atm, Cyp19a1, Fdx1 (PMID 29758222)
- Dazl, Scpro1, Stra8 (PMID 28552778)
- Dio3os (PMID 30790392)
- Hsd3b (PMID 26783879)
- Sqstm1 (PMID 34537261)

Zearalenone results in increased expression of mRNA:
- Acaca, Cd36, Cd38, Cpt1a, Dgat1, Dgat2, Elovl3, Fasn, Il1b, Nr1h3, Parp1, Ppard, Pparg, Scd1, Sirt1, Srebf1, Tnf, Ucp2 (PMID 38159578)
- Ccnd1, Epas1, Id2, Jag1, Pik3cd, Smad3, Tead3, Wwtr1, Yap1 (PMID 30138655)
- Chuk, Ikbkg, Il6, Nfkbia, Rela, Tlr4 (PMID 39053873)
- Mapk8, Mir19a, Mir221, Mir3057, Prkaa2, Pten (PMID 30717214)
- Apaf1, Atg5, Casp3, Casp9, Map1lc3a (PMID 34537261)
- Casp1, Esr2, Il18, Nlrp3, Pycard (PMID 30270565)
- Atm, Gadd45a, Hspa1b (PMID 27862621)
- Brca1, Mlh1, Rad51 (PMID 28552778)
- Kras, Raf1 (PMID 29758222)
- Mas1, Sycp1 (PMID 24412631)
- Bax (PMID 25445755)
- Cat (PMID 28089945)
- Nr4a1 (PMID 26783879)
- Ripk1 (PMID 36252740)
- Star (PMID 24512812)

Zearalenone results in increased phosphorylation of protein:
- Mapk1, Mapk3 (PMID 38159578)
- Nfkbia, Rela (PMID 36161741)
- Camkk2 (PMID 31982503)
- Mapk8 (PMID 21767629)
- Yap1 (PMID 30138655)

Zearalenone results in decreased phosphorylation of protein:
- Mapk1, Mapk3, Rps6kb1 (PMID 30394307)
- Chek1 (PMID 34716709)
- Mtor (PMID 31982503)

Zearalenone results in increased expression of:
- Il10, Il1b, Il2, Il6, Tnf (PMID 25682699)

Zearalenone results in increased activity of protein:
- Aoc1 (PMID 39053873)
- Cat (PMID 26231423)
- Gpt (PMID 25445755)
- Mpo (PMID 36161741)

Zearalenone binds to protein:
- Anxa5 (PMID 24412631)
- Esr1 (PMID 11162928)
- Esr2 (PMID 19913605)

Zearalenone results in increased secretion of protein:
- Il18, Il1b, Mpo (PMID 30270565)

Zearalenone results in decreased activity of protein:
- Alad, Gsr (PMID 25682699)

Zearalenone results in increased expression of protein modified form:
- Casp3, H2ax (PMID 28089945)

Zearalenone results in increased cleavage of protein:
- Casp3 (PMID 34537261)

Zearalenone affects the expression of mRNA:
- Mir96 (PMID 30717214)

Interactions in context:
- ABCG2 protein results in increased transport of Zearalenone (PMID 30576553)
- [Zearalenone co-treated with CGA protein] results in increased expression of ACTR3 protein (PMID 25058043)
- [Zearalenone co-treated with CGA protein] results in increased expression of AHSA1 protein (PMID 25058043)
- Lycopene inhibits the reaction [Zearalenone results in decreased activity of ALAD protein] (PMID 25682699)
- Nicotinamide Mononucleotide inhibits the reaction [Zearalenone results in decreased expression of ALDOA protein] (PMID 38159578)
- Rutin inhibits the reaction [Zearalenone results in increased activity of AOC1 protein] (PMID 39053873)
- [Zearalenone co-treated with CGA protein] results in decreased expression of ATP1A1 protein (PMID 25058043)
- Aflatoxin B1 inhibits the reaction [Zearalenone results in increased expression of BAX mRNA] (PMID 25445755)
- crocin inhibits the reaction [Zearalenone results in increased expression of BAX protein] (PMID 26231423)
- deoxynivalenol promotes the reaction [Zearalenone results in increased expression of BAX mRNA] (PMID 25445755)
- crocin inhibits the reaction [Zearalenone results in decreased expression of BCL2 protein] (PMID 26231423)
- acadesine promotes the reaction [Zearalenone results in increased expression of BECN1 protein] (PMID 31982503)
- [Zearalenone co-treated with CGA protein] results in decreased expression of CALR protein (PMID 25058043)
- 2-aminoethyl diphenylborinate inhibits the reaction [Zearalenone results in increased phosphorylation of CAMKK2 protein] (PMID 31982503)
- STO 609 inhibits the reaction [Zearalenone results in increased phosphorylation of CAMKK2 protein] (PMID 31982503)
- [Dextran Sulfate co-treated with Zearalenone] results in increased expression of CASP1 mRNA (PMID 30270565)
- [Dextran Sulfate co-treated with Zearalenone] results in increased expression of CASP1 protein (PMID 30270565)
- HERPUD1 protein promotes the reaction [Zearalenone results in increased expression of CASP3 protein modified form] (PMID 30394307)
- RIPK1 protein affects the reaction [Zearalenone results in increased cleavage of CASP3 protein] (PMID 36252740)
- scutellarin affects the reaction [RIPK1 protein affects the reaction [Zearalenone results in increased cleavage of CASP3 protein]] (PMID 36252740)
- scutellarin inhibits the reaction [Zearalenone results in increased cleavage of CASP3 protein] (PMID 36252740)
- Zearalenone promotes the reaction [deoxynivalenol results in increased expression of CASP3 mRNA] (PMID 25445755)
- crocin inhibits the reaction [Zearalenone results in increased activity of CAT protein] (PMID 26231423)
- [Nicotinamide Mononucleotide co-treated with Zearalenone] results in decreased expression of CAT protein (PMID 38159578)
- [Tamoxifen co-treated with Zearalenone] results in increased expression of CCND1 protein (PMID 30138655)
- Nicotinamide Mononucleotide inhibits the reaction [Zearalenone results in increased expression of CD36 mRNA] (PMID 38159578)
- [Zearalenone co-treated with CGA protein] results in decreased expression of CD36 protein (PMID 25058043)
- Nicotinamide Mononucleotide inhibits the reaction [Zearalenone results in increased expression of CD38 mRNA] (PMID 38159578)
- [Zearalenone co-treated with CGA protein] results in decreased expression of HSD17B11 protein (PMID 25058043)
- [Zearalenone co-treated with CGA protein] results in decreased expression of MGLL protein (PMID 25058043)
- [Zearalenone co-treated with CGA protein] results in decreased expression of P4HB protein (PMID 25058043)
- [Zearalenone co-treated with CGA protein] results in decreased expression of SMPDL3B protein (PMID 25058043)
- [Zearalenone co-treated with CGA protein] results in decreased expression of SYAP1 protein (PMID 25058043)
- [Zearalenone co-treated with CGA protein] results in increased expression of DNM1L protein (PMID 25058043)
- [Zearalenone co-treated with CGA protein] results in increased expression of PDCD6IP protein (PMID 25058043)
- [Zearalenone co-treated with CGA protein] results in increased expression of PHGDH protein (PMID 25058043)
- [Zearalenone co-treated with CGA protein] results in increased expression of TLN1 protein (PMID 25058043)
- [Zearalenone co-treated with CGA protein] results in increased expression of YKT6 protein (PMID 25058043)
- Rutin inhibits the reaction [Zearalenone results in increased expression of CHUK mRNA] (PMID 39053873)
- Nicotinamide Mononucleotide inhibits the reaction [Zearalenone results in increased expression of CPT1A mRNA] (PMID 38159578)
- [Colforsin co-treated with Zearalenone] results in increased expression of CYP11A1 mRNA (PMID 26783879)
- 2-aminoethyl diphenylborinate inhibits the reaction [Zearalenone results in increased expression of DDIT3 protein] (PMID 31982503)
- 4-phenylbutylamine promotes the reaction [Zearalenone results in increased expression of DDIT3 protein] (PMID 30394307)
- Nicotinamide Mononucleotide inhibits the reaction [Zearalenone results in increased expression of DGAT1 mRNA] (PMID 38159578)
- Nicotinamide Mononucleotide inhibits the reaction [Zearalenone results in increased expression of DGAT2 mRNA] (PMID 38159578)
- Nicotinamide Mononucleotide inhibits the reaction [Zearalenone results in increased expression of ELOVL3 mRNA] (PMID 38159578)
- Zearalenone binds to and results in increased activity of ESR1 protein (PMID 20209442, 22494775)
- Dextran Sulfate promotes the reaction [Zearalenone results in increased expression of ESR2 mRNA] (PMID 30270565)
- Nicotinamide Mononucleotide inhibits the reaction [Zearalenone results in increased expression of FASN mRNA] (PMID 38159578)
- 6-chloro-2,3,4,9-tetrahydro-1H-carbazole-1-carboxamide inhibits the reaction [corynoline inhibits the reaction [Zearalenone results in increased activity of GPT protein]] (PMID 36161741)
- corynoline inhibits the reaction [Zearalenone results in increased activity of GPT protein] (PMID 36161741)
- crocin inhibits the reaction [Zearalenone results in increased expression of GPT protein] (PMID 26231423)
- Plant Extracts inhibits the reaction [Zearalenone results in increased expression of GPT protein] (PMID 17385802)
- Rutin inhibits the reaction [Zearalenone results in increased activity of GPT protein] (PMID 39053873)
- Zearalenone inhibits the reaction [Aflatoxin B1 results in increased activity of GPT protein] (PMID 25445755)
- Lycopene inhibits the reaction [Zearalenone results in decreased activity of GSR protein] (PMID 25682699)
- 4-phenylbutylamine promotes the reaction [Zearalenone results in increased expression of HERPUD1 protein] (PMID 30394307)
- HERPUD1 protein inhibits the reaction [Zearalenone results in decreased phosphorylation of RPS6KB1 protein] (PMID 30394307)
- HERPUD1 protein promotes the reaction [Zearalenone results in decreased phosphorylation of MAPK1 protein] (PMID 30394307)
- HERPUD1 protein promotes the reaction [Zearalenone results in decreased phosphorylation of MAPK3 protein] (PMID 30394307)
- 6-chloro-2,3,4,9-tetrahydro-1H-carbazole-1-carboxamide inhibits the reaction [corynoline promotes the reaction [Zearalenone results in increased expression of HMOX1 protein]] (PMID 36161741)
- corynoline promotes the reaction [Zearalenone results in increased expression of HMOX1 protein] (PMID 36161741)
- Colforsin affects the reaction [Zearalenone results in decreased expression of HSD3B mRNA] (PMID 26783879)
- 2-aminoethyl diphenylborinate inhibits the reaction [Zearalenone results in increased expression of HSPA5 protein] (PMID 31982503)
- 4-phenylbutylamine promotes the reaction [Zearalenone results in increased expression of HSPA5 protein] (PMID 30394307)
- [Tamoxifen co-treated with Zearalenone] results in increased expression of ID2 mRNA (PMID 30138655)
- Lycopene inhibits the reaction [Zearalenone results in increased expression of IL10] (PMID 25682699)
- [Dextran Sulfate co-treated with Zearalenone] results in increased expression of IL18 mRNA (PMID 30270565)
- [Dextran Sulfate co-treated with Zearalenone] results in increased secretion of IL18 protein (PMID 30270565)
- Dextran Sulfate inhibits the reaction [Zearalenone results in increased secretion of IL18 protein] (PMID 30270565)
- Nicotinamide Mononucleotide inhibits the reaction [Zearalenone results in increased expression of IL18 mRNA] (PMID 38159578)
- Zearalenone inhibits the reaction [Dextran Sulfate results in increased expression of IL18 mRNA] (PMID 30270565)
- Zearalenone inhibits the reaction [Dextran Sulfate results in increased secretion of IL18 protein] (PMID 30270565)
- 6-chloro-2,3,4,9-tetrahydro-1H-carbazole-1-carboxamide inhibits the reaction [corynoline inhibits the reaction [Zearalenone results in increased expression of IL1B protein]] (PMID 36161741)
- corynoline inhibits the reaction [Zearalenone results in increased expression of IL1B protein] (PMID 36161741)
- [Dextran Sulfate co-treated with Zearalenone] results in increased secretion of IL1B protein (PMID 30270565)
- Lipopolysaccharides promotes the reaction [Zearalenone results in increased expression of IL1B mRNA] (PMID 16687389)
- Lycopene inhibits the reaction [Zearalenone results in increased expression of IL1B] (PMID 25682699)
- Nicotinamide Mononucleotide inhibits the reaction [Zearalenone results in increased expression of IL1B mRNA] (PMID 38159578)
- [Rutin co-treated with Zearalenone] results in increased expression of IL1B mRNA (PMID 39053873)
- Rutin inhibits the reaction [Zearalenone results in increased expression of IL1B protein] (PMID 39053873)
- Zearalenone inhibits the reaction [Dextran Sulfate results in increased secretion of IL1B protein] (PMID 30270565)
- Lycopene inhibits the reaction [Zearalenone results in increased expression of IL2] (PMID 25682699)
- Lipopolysaccharides promotes the reaction [Zearalenone results in increased expression of IL6 mRNA] (PMID 16687389)
- Lycopene inhibits the reaction [Zearalenone results in increased expression of IL6] (PMID 25682699)
- Rutin inhibits the reaction [Zearalenone results in increased expression of IL6 mRNA] (PMID 39053873)
- Rutin inhibits the reaction [Zearalenone results in increased expression of IL6 protein] (PMID 39053873)
- scutellarin inhibits the reaction [Zearalenone results in increased expression of JUN protein] (PMID 36252740)
- [Colforsin co-treated with Zearalenone] results in increased expression of LHCGR mRNA (PMID 26783879)
- Nicotinamide Mononucleotide inhibits the reaction [Zearalenone results in increased expression of LPIN1 protein] (PMID 38159578)
- scutellarin inhibits the reaction [Zearalenone results in increased expression of MAP2K4 protein] (PMID 36252740)
- Nicotinamide Mononucleotide inhibits the reaction [Zearalenone results in increased phosphorylation of MAPK1 protein] (PMID 38159578)
- Zearalenone results in decreased expression of and results in decreased phosphorylation of MAPK1 protein (PMID 34716709)
- Nicotinamide Mononucleotide inhibits the reaction [Zearalenone results in increased phosphorylation of MAPK3 protein] (PMID 38159578)
- 6-chloro-2,3,4,9-tetrahydro-1H-carbazole-1-carboxamide inhibits the reaction [corynoline inhibits the reaction [Zearalenone results in increased activity of MPO protein]] (PMID 36161741)
- corynoline inhibits the reaction [Zearalenone results in increased activity of MPO protein] (PMID 36161741)
- [Dextran Sulfate co-treated with Zearalenone] results in increased secretion of MPO protein (PMID 30270565)
- Zearalenone inhibits the reaction [Dextran Sulfate results in increased secretion of MPO protein] (PMID 30270565)
- 2-aminoethyl diphenylborinate inhibits the reaction [Zearalenone results in decreased phosphorylation of MTOR protein] (PMID 31982503)
- acadesine promotes the reaction [Zearalenone results in decreased phosphorylation of MTOR protein] (PMID 31982503)
- Acetylcysteine inhibits the reaction [Zearalenone results in decreased phosphorylation of MTOR protein] (PMID 31982503)
- dorsomorphin inhibits the reaction [Zearalenone results in decreased phosphorylation of MTOR protein] (PMID 31982503)
- 6-chloro-2,3,4,9-tetrahydro-1H-carbazole-1-carboxamide inhibits the reaction [corynoline promotes the reaction [Zearalenone results in increased expression of NFE2L2 protein]] (PMID 36161741)
- corynoline promotes the reaction [Zearalenone results in increased expression of NFE2L2 protein] (PMID 36161741)
- 6-chloro-2,3,4,9-tetrahydro-1H-carbazole-1-carboxamide inhibits the reaction [corynoline inhibits the reaction [Zearalenone results in increased phosphorylation of NFKBIA protein]] (PMID 36161741)
- corynoline inhibits the reaction [Zearalenone results in increased phosphorylation of NFKBIA protein] (PMID 36161741)
- Rutin inhibits the reaction [Zearalenone results in increased expression of NFKBIA mRNA] (PMID 39053873)
- [Dextran Sulfate co-treated with Zearalenone] results in increased expression of NLRP3 mRNA (PMID 30270565)
- [Dextran Sulfate co-treated with Zearalenone] results in increased expression of NLRP3 protein (PMID 30270565)
- Dextran Sulfate inhibits the reaction [Zearalenone results in increased expression of NLRP3 mRNA] (PMID 30270565)
- Zearalenone inhibits the reaction [Dextran Sulfate results in increased expression of NLRP3 mRNA] (PMID 30270565)
- Zearalenone inhibits the reaction [Dextran Sulfate results in increased expression of NLRP3 protein] (PMID 30270565)
- Colforsin promotes the reaction [Zearalenone results in increased expression of NR4A1 mRNA] (PMID 26783879)
- Nicotinamide Mononucleotide inhibits the reaction [Zearalenone results in increased expression of PARP1 mRNA] (PMID 38159578)
- Nicotinamide Mononucleotide inhibits the reaction [Zearalenone results in decreased expression of PGK1 protein] (PMID 38159578)
- Nicotinamide Mononucleotide inhibits the reaction [Zearalenone results in increased expression of PNPLA2 protein] (PMID 38159578)
- Nicotinamide Mononucleotide inhibits the reaction [Zearalenone results in increased expression of PPARD mRNA] (PMID 38159578)
- Nicotinamide Mononucleotide inhibits the reaction [Zearalenone results in increased expression of PPARG mRNA] (PMID 38159578)
- [Dextran Sulfate co-treated with Zearalenone] results in increased expression of PYCARD mRNA (PMID 30270565)
- [Dextran Sulfate co-treated with Zearalenone] results in increased expression of PYCARD protein (PMID 30270565)
- Zearalenone inhibits the reaction [Dextran Sulfate results in increased expression of PYCARD mRNA] (PMID 30270565)
- Zearalenone inhibits the reaction [Dextran Sulfate results in increased expression of PYCARD protein] (PMID 30270565)
- 6-chloro-2,3,4,9-tetrahydro-1H-carbazole-1-carboxamide inhibits the reaction [corynoline inhibits the reaction [Zearalenone results in increased phosphorylation of RELA protein]] (PMID 36161741)
- corynoline inhibits the reaction [Zearalenone results in increased phosphorylation of RELA protein] (PMID 36161741)
- Rutin inhibits the reaction [Zearalenone results in increased expression of RELA mRNA] (PMID 39053873)
- scutellarin inhibits the reaction [Zearalenone results in increased expression of RIPK1 mRNA] (PMID 36252740)
- scutellarin inhibits the reaction [Zearalenone results in increased expression of RIPK1 protein] (PMID 36252740)
- 2-aminoethyl diphenylborinate inhibits the reaction [Zearalenone results in decreased phosphorylation of RPS6KB1 protein] (PMID 31982503)
- acadesine promotes the reaction [Zearalenone results in decreased phosphorylation of RPS6KB1 protein] (PMID 31982503)
- Acetylcysteine inhibits the reaction [Zearalenone results in decreased phosphorylation of RPS6KB1 protein] (PMID 31982503)
- dorsomorphin inhibits the reaction [Zearalenone results in decreased phosphorylation of RPS6KB1 protein] (PMID 31982503)
- Nicotinamide Mononucleotide inhibits the reaction [Zearalenone results in increased expression of SCD1 mRNA] (PMID 38159578)
- 6-chloro-2,3,4,9-tetrahydro-1H-carbazole-1-carboxamide inhibits the reaction [corynoline inhibits the reaction [Zearalenone results in decreased expression of SIRT1 protein]] (PMID 36161741)
- corynoline inhibits the reaction [Zearalenone results in decreased expression of SIRT1 protein] (PMID 36161741)
- Nicotinamide Mononucleotide inhibits the reaction [Zearalenone results in increased expression of SIRT1 mRNA] (PMID 38159578)
- Nicotinamide Mononucleotide inhibits the reaction [Zearalenone results in decreased expression of SLC12A8 mRNA] (PMID 38159578)
- [Tamoxifen co-treated with Zearalenone] results in increased expression of SMAD3 mRNA (PMID 30138655)
- Nicotinamide Mononucleotide inhibits the reaction [Zearalenone results in decreased expression of SOD1 protein] (PMID 38159578)
- [Nicotinamide Mononucleotide co-treated with Zearalenone] results in decreased expression of SOD2 mRNA (PMID 38159578)
- Colforsin affects the reaction [Zearalenone results in increased expression of STAR mRNA] (PMID 26783879)
- Rutin inhibits the reaction [Zearalenone results in increased expression of TLR4 mRNA] (PMID 39053873)
- 6-chloro-2,3,4,9-tetrahydro-1H-carbazole-1-carboxamide inhibits the reaction [corynoline inhibits the reaction [Zearalenone results in increased expression of TNF protein]] (PMID 36161741)
- corynoline inhibits the reaction [Zearalenone results in increased expression of TNF protein] (PMID 36161741)
- Lipopolysaccharides promotes the reaction [Zearalenone results in increased expression of TNF mRNA] (PMID 16687389)
- Lycopene inhibits the reaction [Zearalenone results in increased expression of TNF] (PMID 25682699)
- Nicotinamide Mononucleotide inhibits the reaction [Zearalenone results in increased expression of TNF mRNA] (PMID 38159578)
- [Rutin co-treated with Zearalenone] results in increased expression of TNF mRNA (PMID 39053873)
- Rutin inhibits the reaction [Zearalenone results in increased expression of TNF protein] (PMID 39053873)
- crocin inhibits the reaction [Zearalenone results in increased expression of TRP53 protein] (PMID 26231423)
- Nicotinamide Mononucleotide inhibits the reaction [Zearalenone results in increased expression of UCP2 mRNA] (PMID 38159578)

Effects on cell and tissue processes:
- Zearalenone results in decreased acrosome assembly, in Testis (PMID 31419471)
- Zearalenone results in increased apoptotic process, in Endometrium, Stem Cells, Cells, Cultured (PMID 27862621)
